Schematic diagram of cilostazol's modulation on nicotine-induced autophagy impairment and cardiomyocytes hypertrophy through CTSB/ROS/p38MAPK/JNK pathway
Cilostazol alleviate nicotine induced cardiomyocytes hypertrophy through modulation of autophagy by CTSB/ROS/p38MAPK/JNK feedback loop. Shu-ya Wang, et al. Int J Biol Sci. 2020;16(11):2001-2013. PMC7211170, F8

The schematic diagram of cilostazol's modulation on nicotine-induced autophagy impairment and cardiomyocytes hypertrophy through CTSB/ROS/p38MAPK/JNK pathway. Nicotine activates ROS/p38/JNK signaling and decreases the CTSB activity, which inhibits the fusion of autophagosome and lysosome. Just as the dashed green line showed, a negative feedback exists between ROS and autophagy flux impairment: ROS impairs the fusion of autophagosome and lysosome, and the impaired autophagy flux lead to the ROS accumulation. The nicotine-induced impaired autophagy flux leads to cardiomyocytes hypertrophy in NRVMs. Cilostazol rescues the nicotine-induced ROS accumulation, then dephosphorylates p38/JNK, alleviates autophagy impairment through stimulating CTSB activity and improves cardiomyocytes hypertrophy ultimately.

Possible Homo sapiens genes, matched automatically to the figure's text: MAPK14, MAPK11, MAPK13, MAPK12, MAPK8, MAPK9, MAPK10, CTSB
